Organism: Homo sapiens
Source: CollecTRI2
Regulator class: candidate transcription cofactor
Content: signed links from curated resources and from text mining of abstracts (ExTRI2); counts in brackets are statements of an increase or a decrease

Activated targets (58):
- ABHD2 (abhydrolase domain containing 2, acylglycerol lipase): ExTRI2 (2 up, 0 down); PMID 35963893
- AIF1 (allograft inflammatory factor 1): ExTRI2; PMID 22402344
- ATG4B (autophagy related 4B cysteine peptidase): ExTRI2; PMID 29912613
- ATG7 (autophagy related 7): ExTRI2 (3 up, 1 down); PMID 22052911, 31242080
- BACE1 (beta-secretase 1): ExTRI2; PMID 22402344
- BAX (BCL2 associated X, apoptosis regulator): ExTRI2; PMID 29802307
- BBC3 (BCL2 binding component 3): ExTRI2; PMID 29802307
- BCL2L11 (BCL2 like 11): ExTRI2 (3 up, 0 down); PMID 22057717, 23001869, 21933185
- BDNF (brain derived neurotrophic factor): ExTRI2; PMID 30692134
- CD68 (CD68 molecule): ExTRI2; PMID 37118836
- CHGB (chromogranin B): ExTRI2; PMID 25743254
- CLU (clusterin): ExTRI2; PMID 37494190, 31386770
- CRY2 (cryptochrome circadian regulator 2): ExTRI2; PMID 27123980
- CYBB (cytochrome b-245 beta chain): ExTRI2; PMID 26222336
- DDIT3 (DNA damage inducible transcript 3): ExTRI2 (3 up, 0 down); PMID 23001869, 22057717
- DNMT3A (DNA methyltransferase 3 alpha): ExTRI2; PMID 25743254
- ERBB4 (erb-b2 receptor tyrosine kinase 4): ExTRI2; PMID 27621269
- FTL (ferritin light chain): ExTRI2; PMID 37118836
- G3BP1 (G3BP stress granule assembly factor 1): ExTRI2 (4 up, 0 down); PMID 21257637, 34115105, 23092511, 25847539, 33781898, 28172957
- GSK3B (glycogen synthase kinase 3 beta): ExTRI2; PMID 21949350
- HDAC6 (histone deacetylase 6): ExTRI2 (8 up, 0 down); PMID 19910924, 25720411, 20720006, 38104368, 21878116, 35682862, 37108826
- HMGCR (3-hydroxy-3-methylglutaryl-CoA reductase): ExTRI2; PMID 34347016
- HMGCS1 (3-hydroxy-3-methylglutaryl-CoA synthase 1): ExTRI2; PMID 34347016
- HNRNPK (heterogeneous nuclear ribonucleoprotein K): ExTRI2; PMID 28334913, 31186504
- HSP90AA1 (heat shock protein 90 alpha family class A member 1): ExTRI2; PMID 26440668, 31186504
- HSPA5 (heat shock protein family A (Hsp70) member 5): ExTRI2; PMID 35581326
- IFNA1 (interferon alpha 1): ExTRI2 (2 up, 0 down); PMID 35499322
- IL1B (interleukin 1 beta): ExTRI2 (2 up, 0 down); PMID 26222336, 33054766
- IL6 (interleukin 6): ExTRI2 (6 up, 1 down); PMID 36038081, 25845943, 22402344, 33054766, 25557830
- ITGAX (integrin subunit alpha X): ExTRI2; PMID 34916658
- JDP2 (Jun dimerization protein 2): ExTRI2 (2 up, 0 down); PMID 28510254
- LDLR (low density lipoprotein receptor): ExTRI2; PMID 34347016
- MAFK (MAF bZIP transcription factor K): ExTRI2 (2 up, 0 down); PMID 28510254
- MALAT1 (metastasis associated lung adenocarcinoma transcript 1): ExTRI2 (2 up, 0 down); PMID 26265046, 21358640
- MAPT (microtubule associated protein tau): ExTRI2 (11 up, 4 down); PMID 28335005, 28487370, 34107054, 36641675, 21051541, 31306131, 31376192, 28960544 and 4 more
- MUL1 (mitochondrial E3 ubiquitin protein ligase 1): ExTRI2; PMID 38194085
- MYD88 (MYD88 innate immune signal transduction adaptor): ExTRI2; PMID 35499322
- MYOD1 (myogenic differentiation 1): ExTRI2; PMID 32121115
- NEAT1 (nuclear paraspeckle assembly transcript 1): ExTRI2; PMID 31582731, 33427561, 21358640
- NLRP3 (NLR family pyrin domain containing 3): ExTRI2; PMID 37710420
- NOVA1 (NOVA alternative splicing regulator 1): ExTRI2; PMID 35778567
- NQO1 (NAD(P)H quinone dehydrogenase 1): ExTRI2 (2 up, 1 down); PMID 28510254, 20600671
- NUP62 (nucleoporin 62): ExTRI2 (3 up, 0 down); PMID 37498094, 32827688
- PHOX2B (paired like homeobox 2B): ExTRI2 (2 up, 0 down); PMID 34048688
- PJA1 (praja ring finger ubiquitin ligase 1): ExTRI2 (2 up, 0 down); PMID 38194085
- RACK1 (receptor for activated C kinase 1): ExTRI2 (2 up, 0 down); PMID 27890430
- RANBP1 (RAN binding protein 1): ExTRI2; PMID 25743254
- RELA (RELA proto-oncogene, NF-kB subunit): ExTRI2; PMID 22084410
- SFPQ (splicing factor proline and glutamine rich): ExTRI2; PMID 35274674, 31186504
- SIRT1 (sirtuin 1): ExTRI2; PMID 22584570
- SLC2A4 (solute carrier family 2 member 4): ExTRI2 (2 up, 0 down); PMID 27786596
- SMN2 (survival of motor neuron 2, centromeric): ExTRI2; PMID 24375754
- SORT1 (sortilin 1): ExTRI2; PMID 31766750, 30692134, 22361451
- SREBF2 (sterol regulatory element binding transcription factor 2): ExTRI2; PMID 34347016, 35568729
- STMN2 (stathmin 2): ExTRI2 (7 up, 0 down); PMID 35567447, 30643298, 36927019, 30643292, 38175301, 37996528, 35879741, 35767949 and 3 more
- TNF (tumor necrosis factor): ExTRI2 (7 up, 0 down); PMID 25202836, 26222336, 22402344, 33054766
- TTR (transthyretin): ExTRI2; PMID 36633448
- UCP2 (uncoupling protein 2): ExTRI2; PMID 22986236

Repressed targets (40):
- NRXN1 (neurexin 1): ExTRI2 (0 up, 2 down); PMID 23827811
- HMOX1 (heme oxygenase 1): ExTRI2 (3 up, 1 down); PMID 20600671, 21620381
- PSD3 (pleckstrin and Sec7 domain containing 3): ExTRI2; PMID 37884951
- GPNMB (glycoprotein nmb): ExTRI2; PMID 27935101
- HSPA8 (heat shock protein family A (Hsp70) member 8): ExTRI2; PMID 31663379
- SOD1 (superoxide dismutase 1): ExTRI2 (1 up, 1 down); PMID 22563406, 25720411
- PFKP (phosphofructokinase, platelet): ExTRI2; PMID 23389994
- UBQLN2 (ubiquilin 2): ExTRI2; PMID 33963840
- CDK6 (cyclin dependent kinase 6): ExTRI2 (0 up, 6 down); PMID 18305152, 21232819, 32628315, 27138926, 23103768
- TNIK (TRAF2 and NCK interacting kinase): ExTRI2; PMID 31382054, 26514432
- PRB2 (proline rich protein BstNI subfamily 2): ExTRI2; PMID 18305152
- HNRNPA1 (heterogeneous nuclear ribonucleoprotein A1): ExTRI2; PMID 29562314
- BCL2L1 (BCL2 like 1): ExTRI2 (0 up, 2 down); PMID 23001869, 22057717
- DBN1 (drebrin 1): ExTRI2; PMID 26805387
- VHL (von Hippel-Lindau tumor suppressor): ExTRI2; PMID 26751167
- MTOR (mechanistic target of rapamycin kinase): ExTRI2; PMID 29623031
- RBL2 (RB transcriptional corepressor like 2): ExTRI2; PMID 18305152
- RB1 (RB transcriptional corepressor 1): ExTRI2 (0 up, 2 down); PMID 26902425, 18305152
- FN1 (fibronectin 1): ExTRI2; PMID 37384248
- VPS4B (vacuolar protein sorting 4 homolog B): ExTRI2 (0 up, 2 down); PMID 27621269
- SQSTM1 (sequestosome 1): ExTRI2 (1 up, 1 down); PMID 29912613, 29653597
- NFE2L2 (NFE2 like bZIP transcription factor 2): ExTRI2; PMID 20600671
- TP53 (tumor protein p53): ExTRI2 (1 up, 1 down); PMID 24721672, 37080969
- TXNL4B (thioredoxin like 4B): ExTRI2; PMID 37864255
- VCAM1 (vascular cell adhesion molecule 1): ExTRI2; PMID 37384248
- GFAP (glial fibrillary acidic protein): ExTRI2; PMID 33127758
- POLDIP3 (DNA polymerase delta interacting protein 3): ExTRI2; PMID 29029362, 25378556, 26514432, 22900096, 22121224
- PTGS2 (prostaglandin-endoperoxide synthase 2): ExTRI2 (0 up, 2 down); PMID 25811799
- C1QA (complement C1q A chain): ExTRI2; PMID 33127758
- LCN2 (lipocalin 2): ExTRI2 (0 up, 2 down); PMID 23431168, 23714777
- ADD2 (adducin 2): ExTRI2 (2 up, 1 down); PMID 25602706
- SRSF2 (serine and arginine rich splicing factor 2): ExTRI2; PMID 19965769
- PRNP (prion protein (Kanno blood group)): ExTRI2; PMID 34452489
- CHCHD10 (coiled-coil-helix-coiled-coil-helix domain containing 10): ExTRI2; PMID 32369233
- CFTR (CF transmembrane conductance regulator): ExTRI2 (0 up, 8 down); PMID 16458894, 11285240, 11470789, 15826655, 15195661, 16157593, 20631008, 23286748
- GRN (granulin precursor): ExTRI2; PMID 31766750, 30520513, 21051541, 28358904, 30013506, 36827976
- E2F1 (E2F transcription factor 1): ExTRI2; PMID 26902425
- FASLG (Fas ligand): ExTRI2 (1 up, 1 down); PMID 31978067
- DCTN4 (dynactin subunit 4): ExTRI2; PMID 29623031
- UNC13A (unc-13 homolog A): ExTRI2 (3 up, 5 down); PMID 35567447, 36930682, 35197626, 37451236, 35773026, 38175301, 37694160, 35197628 and 1 more

Targets with no sign in the literature, given a positive sign by the database's default rules (49):
- ADAR (adenosine deaminase RNA specific): ExTRI2; PMID 30652130
- ADARB1 (adenosine deaminase RNA specific B1): ExTRI2; PMID 22414730
- APOA2 (apolipoprotein A2): ExTRI2; PMID 16254078, 37791846
- BRCA1 (BRCA1 DNA repair associated): ExTRI2; PMID 22100394
- BRD8 (bromodomain containing 8): ExTRI2; PMID 29029362, 26261209
- BTN1A1 (butyrophilin subfamily 1 member A1): ExTRI2; PMID 31953403
- C9orf72 (C9orf72-SMCR8 complex subunit): ExTRI2; PMID 32905541
- CRY1 (cryptochrome circadian regulator 1): ExTRI2; PMID 27123980
- CSNK1E (casein kinase 1 epsilon): ExTRI2; PMID 29881994
- DICER1 (dicer 1, ribonuclease III): ExTRI2; PMID 26514432
- ELAVL3 (ELAV like RNA binding protein 3): ExTRI2; PMID 26514432
- ETF1 (eukaryotic translation termination factor 1): ExTRI2; PMID 22100394
- FADS2 (fatty acid desaturase 2): ExTRI2; PMID 26805387
- FNIP1 (folliculin interacting protein 1): ExTRI2; PMID 29029362, 26261209
- FUS (FUS DNA/RNA binding protein): ExTRI2; PMID 21051541
- GPC6 (glypican 6): ExTRI2; PMID 37864255
- HNRNPC (heterogeneous nuclear ribonucleoprotein C): ExTRI2; PMID 31186504
- HNRNPD (heterogeneous nuclear ribonucleoprotein D): ExTRI2; PMID 36038081
- IL10 (interleukin 10): ExTRI2; PMID 25845943
- MADD (MAP kinase activating death domain): ExTRI2; PMID 26261209
- MBP (myelin basic protein): ExTRI2; PMID 34827627
- MFN2 (mitofusin 2): ExTRI2; PMID 29715546
- NEFL (neurofilament light chain): ExTRI2; PMID 19815002, 19840884
- NEUROG2 (neurogenin 2): ExTRI2; PMID 24113842
- NPM1 (nucleophosmin 1): ExTRI2; PMID 31186504
- NUMB (NUMB endocytic adaptor protein): ExTRI2; PMID 29581274
- NUP188 (nucleoporin 188): ExTRI2; PMID 31527135
- PARD3 (par-3 family cell polarity regulator): ExTRI2; PMID 29581274
- PARP1 (poly(ADP-ribose) polymerase 1): ExTRI2; PMID 31186504
- PLEKHB1 (pleckstrin homology domain containing B1): ExTRI2; PMID 32686835
- PRDX1 (peroxiredoxin 1): ExTRI2; PMID 38104368
- PTBP1 (polypyrimidine tract binding protein 1): ExTRI2; PMID 31186504
- PUF60 (poly(U) binding splicing factor 60): ExTRI2; PMID 31186504
- RBMS3 (RNA binding motif single stranded interacting protein 3): ExTRI2; PMID 28334913
- RPS6KA1 (ribosomal protein S6 kinase A1): ExTRI2; PMID 22121224
- RPS6KB1 (ribosomal protein S6 kinase B1): ExTRI2; PMID 22121224
- RXRG (retinoid X receptor gamma): ExTRI2; PMID 22100394
- SCARNA2 (small Cajal body-specific RNA 2): ExTRI2; PMID 30759234
- SNCA (synuclein alpha): ExTRI2; PMID 20669025
- SRSF1 (serine and arginine rich splicing factor 1): ExTRI2; PMID 36369320
- STAG2 (STAG2 cohesin complex component): ExTRI2; PMID 26261209
- SULT4A1 (sulfotransferase family 4A member 1): ExTRI2; PMID 26514432
- SYN1 (synapsin I): ExTRI2; PMID 27507246
- SYNGR4 (synaptogyrin 4): ExTRI2; PMID 32686835
- TIA1 (TIA1 cytotoxic granule associated RNA binding protein): ExTRI2; PMID 21257637, 23092511
- TREM2 (triggering receptor expressed on myeloid cells 2): ExTRI2; PMID 35978262
- VEGFA (vascular endothelial growth factor A): ExTRI2; PMID 36369320
- XDH (xanthine dehydrogenase): ExTRI2; PMID 31953403
- ZMYND11 (zinc finger MYND-type containing 11): ExTRI2; PMID 37008727

Regulator: TARDBP (TAR DNA binding protein)
